# Dehydrated hereditary stomatocytosis
KEGG disease H01978
Also called: Hereditary xerocytosis
Category: Cardiovascular disease

Dehydrated hereditary stomatocytosis (DHS), also known as hereditary xerocytosis, is an autosomal dominant congenital disorder associated with erythrocyte dehydration clinically manifest as mild to moderate hemolytic anemia. Affected red cells are characterized by a nonspecific cation leak of the red cell membrane, reflected in elevated sodium content, decreased potassium content, elevated mean corpuscular hemoglobin concentration (MCHC) and mean corpuscular volume (MCV), and decreased osmotic fragility. The definitive diagnosis of DHS is made by osmotic gradient ektacytometry, which shows a leftward shift of the bell-shaped curve. In many patients, heterozygous mutations in the mechanosensitive cation channel gene PIEZO1 have been identified. Mutations in the Gardos channel, encoded by the KCNN4 gene, have also been identified.

## Genes
(DHS1) PIEZO1 (piezo type mechanosensitive ion channel component 1 (Er blood group))
(DHS2) KCNN4 (potassium calcium-activated channel subfamily N member 4)

## Parent group
Hereditary stomatocytosis

## Classification
Human diseases in ICD-11 classification > 03 Diseases of the blood or blood-forming organs > Anaemias or other erythrocyte disorders > Haemolytic anaemias > Congenital haemolytic anaemia > 3A10  Hereditary haemolytic anaemia

## Cross-references
ICD-11: 3A10.Y
OMIM: 194380 616689

## References
Miller DR et al. A new variant of hereditary hemolytic anemia with stomatocytosis and erythrocyte cation abnormality. Blood 38:184-204 (1971) PMID:5559828
Andolfo I et al. Novel Gardos channel mutations linked to dehydrated hereditary stomatocytosis (xerocytosis). Am J Hematol 90:921-6 (2015) doi:10.1002/ajh.24117
Glogowska E et al. Mutations in the Gardos channel (KCNN4) are associated with hereditary xerocytosis. Blood 126:1281-4 (2015) doi:10.1182/blood-2015-07-657957
